MNXR181429: alcohol dehydrogenase [NAD(P)+]

Reaction: NADH + (6E)-8-oxogeranial = (6E)-8-hydroxygeraniol + NAD(+)
Not balanced or not checked.
EC numbers: 1.1.1.71 (alcohol dehydrogenase [NAD(P)(+)])

The same reaction in each source database:
- ModelSEED rxn36098 (alcohol dehydrogenase [NAD(P)+]; ALCOHOL-DEHYDROGENASE-NADP+-RXN.c.metaexp.CPD-7857_CPD-9978_NAD_NADH; alcohol dehydrogenase [NAD(P)]; alcohol:NAD(P)+ oxidoreductase; aldehyde reductase (NADPH/NADH); retinal reductase): NAD + 8-Hydroxygeraniol = NADH + 3 H+ + 8-Oxogeranial
